A KEGG ortholog group

Functional classification:
KEGG Orthology (KO) > Not Included in Pathway or Brite > Unclassified: signaling and cellular processes > Signaling proteins

Name of this ortholog: pentraxin-related protein PTX3
KEGG ortholog K25724
Symbol: PTX3

Genes in model organisms:
Homo sapiens (human): PTX3
Mus musculus (house mouse): Ptx3
Rattus norvegicus (rat): Ptx3
Danio rerio (zebrafish): ptx3a, ptx3b

References:
Introna M et al. Cloning of mouse ptx3, a new member of the pentraxin gene family expressed at extrahepatic sites. Blood 87:1862-72 (1996) PMID:8634434
Bottazzi B et al. Multimer formation and ligand recognition by the long pentraxin PTX3. Similarities and differences with the short pentraxins C-reactive protein and serum amyloid P component. J Biol Chem 272:32817-23 (1997) PMID:9407058
